L-lysine biosynthesis via DAP pathway in Streptococcus sanguinis (strain SK36)

Class: Amino-acid biosynthesis

Sub-pathway: (S)-tetrahydrodipicolinate from L-aspartate
Step 3 of 4: 4-hydroxy-tetrahydrodipicolinate synthase, gene dapA (SSA_1193), UniProt A3CN43, EC 4.3.3.7
  L-aspartate 4-semialdehyde + pyruvate = (2S,4S)-4-hydroxy-2,3,4,5-tetrahydrodipicolinate + H2O + H(+) [RHEA:34171]
  Location: Cytoplasm
  Evidence for the pathway: by sequence model
Step 4 of 4: 4-hydroxy-tetrahydrodipicolinate reductase, gene dapB (SSA_1085), UniProt A3CMU3, EC 1.17.1.8
  (S)-2,3,4,5-tetrahydrodipicolinate + NAD(+) + H2O = (2S,4S)-4-hydroxy-2,3,4,5-tetrahydrodipicolinate + NADH + H(+) [RHEA:35323]
  (S)-2,3,4,5-tetrahydrodipicolinate + NADP(+) + H2O = (2S,4S)-4-hydroxy-2,3,4,5-tetrahydrodipicolinate + NADPH + H(+) [RHEA:35331]
  Location: Cytoplasm
  Function: Catalyzes the conversion of 4-hydroxy-tetrahydrodipicolinate (HTPA) to tetrahydrodipicolinate.
  Evidence for the pathway: by sequence model

Sub-pathway: LL-2,6-diaminopimelate from (S)-tetrahydrodipicolinate (acetylase route)
Step 1 of 3: 2,3,4,5-tetrahydropyridine-2,6-dicarboxylate N-acetyltransferase, gene dapH (SSA_2174), UniProt A3CQT5, EC 2.3.1.89
  (S)-2,3,4,5-tetrahydrodipicolinate + acetyl-CoA + H2O = L-2-acetamido-6-oxoheptanedioate + CoA [RHEA:13085]
  Function: Catalyzes the transfer of an acetyl group from acetyl-CoA to tetrahydrodipicolinate.
  Evidence for the pathway: by sequence model
Step 3 of 3: N-acetyldiaminopimelate deacetylase, gene SSA_2173, UniProt A3CQT4, EC 3.5.1.47
  N-acetyl-(2S,6S)-2,6-diaminopimelate + H2O = (2S,6S)-2,6-diaminopimelate + acetate [RHEA:20405]
  Evidence for the pathway: by sequence model
